Reaction: 3 Hydroxy 4Z decenic acid [side 1] = 3 Hydroxy 4Z decenic acid [side 2]
Mass and charge balanced. Transport between compartments.

The same reaction in each source database:
- BiGG: 3 Hydroxy 4Z decenic acid [model boundary] = 3 Hydroxy 4Z decenic acid [extracellular]
- BiGG: 3 Hydroxy 4Z decenic acid [extracellular] = 3 Hydroxy 4Z decenic acid [periplasm]
- BiGG: 3 Hydroxy 4Z decenic acid [cytosol] = 3 Hydroxy 4Z decenic acid [periplasm]

Names: R 3 Hydroxy 4Z decenic acid exchange; R 3 Hydroxy acid transport diffusion C101 extracellular to periplasm; R 3 Hydroxy acid transport diffusion C101 periplasm

Source identifiers: BiGG EX_R3hdec4e_e, BiGG RHA101tex, BiGG RHA101tpp
MetaNetX MNXR156638
